2,3-dimethylsuccinate(out) + 3 Na(+)(out) = 2,3-dimethylsuccinate(in) + 3 Na(+)(in)
Rhea reaction RHEA:72291

Left side:
- 2,3-dimethylsuccinate [2,3-dimethylsuccinate(2−)] (outside): CHEBI:191384; formula C6H8O4, charge -2; SMILES CC(C(=O)[O-])C(C)C(=O)[O-]
- 3 x Na(+) [sodium(1+)] (outside): CHEBI:29101; formula Na, charge 1; SMILES [Na+]
Right side:
- 2,3-dimethylsuccinate [2,3-dimethylsuccinate(2−)] (inside): CHEBI:191384; formula C6H8O4, charge -2; SMILES CC(C(=O)[O-])C(C)C(=O)[O-]
- 3 x Na(+) [sodium(1+)] (inside): CHEBI:29101; formula Na, charge 1; SMILES [Na+]
Reaction SMILES (left to right): CC(C(=O)[O-])C(C)C(=O)[O-].[Na+].[Na+].[Na+]>>CC(C(=O)[O-])C(C)C(=O)[O-].[Na+].[Na+].[Na+]
Status: approved, transport across a membrane, chemically balanced.

Enzymes curated in Swiss-Prot (3 proteins, 3 organisms):
- Homo sapiens (Human): SLC13A3, Na(+)/dicarboxylate cotransporter 3 (Q8WWT9; experimental; PMID:15561973, PMID:39622972)
- Mus musculus (Mouse): Slc13a3, Na(+)/dicarboxylate cotransporter 3 (Q91Y63; experimental; PMID:11287335)
- Rattus norvegicus (Rat): Slc13a3, Na(+)/dicarboxylate cotransporter 3 (Q9Z0Z5; by similarity)

Literature: PMID:11287335, PMID:15561973
